# probable transcriptional regulator (PA5428)

Organism: Pseudomonas aeruginosa PAO1
Location: Cytoplasmic
General function: regulation of transcription, DNA-templated
Specific function: sequence-specific DNA binding transcription factor activity